Transcriptional regulatory protein OmpR (ompR, b3405, UniProt P0AA16)

Organism: Escherichia coli K-12 MG1655
General function: transcription, DNA-templated
Specific function: The N-terminus of this protein is required for the transcriptional expression of both major outer membrane protein genes ompF and ompC; its C-terminal moiety mediates the multimerization of the OmpR protein. As a multimer, it turns on the expression of the ompC gene; as a monomer, it turns on the expression of the ompF gene.

Gene Ontology:
Function: cytoplasm; DNA binding; phosphorelay response regulator activity; phosphorelay signal transduction system; positive regulation of transcription, DNA-templated; transcription, DNA-templated